Organisms with evidence: Lathyrus oleraceus, Pseudomonas aeruginosa, Avena sativa, Brassica juncea, Escherichia coli str. K-12 substr. MG1655, Solanum lycopersicum, Campylobacter jejuni subsp. jejuni 81116, Homo sapiens, Bacillus subtilis, Thermococcus kodakarensis KOD1, Arabidopsis thaliana, Saccharomyces cerevisiae, Pseudomonas fluorescens, Cupriavidus necator H16, Alicycliphilus denitrificans, Cupriavidus necator, Picosynechococcus sp. PCC 7002, Mycobacterium tuberculosis H37Rv, Paenarthrobacter nicotinovorans
Source: MetaCyc
The source copy stores no step order; order and directions below are inferred from shared metabolites.

Steps:
1. L-arginine + H+ => agmatine + CO2 (EC 4.1.1.19)
   enzyme: arginine decarboxylase [Pisum sativum], encoded by ADC (Q43075)
   enzyme: arginine decarboxylase [Pseudomonas aeruginosa], encoded by speA (PA4839)
   enzyme: arginine decarboxylase [Avena sativa], encoded by SPE1 (P22220)
   enzyme: arginine decarboxylase [Brassica juncea], encoded by MADC3 (Q9M617), MADC2 (Q9M618)
   enzyme: arginine decarboxylase, gene not recorded; cofactors: pyridoxal 5'-phosphate
   enzyme: arginine decarboxylase, degradative [Escherichia coli], encoded by adiA (b4117); cofactors: pyridoxal 5'-phosphate; inhibited by spermidine (competitive), a guanido compound (competitive), L-ornithine (competitive), L-lysine (competitive), a ureido compound (competitive); located in cytosol
   enzyme: arginine decarboxylase [Solanum lycopersicum], encoded by ADC (P49726)
   enzyme: pyruvoyl-dependent arginine decarboxylase, gene not recorded (protein arginine decarboxylase proenzyme cleavage product α subunit + arginine decarboxylase proenzyme cleavage product β subunit)
   enzyme: arginine decarboxylase, biosynthetic [Escherichia coli], encoded by speA (b2938); cofactors: pyridoxal 5'-phosphate, Mg2+; inhibited by α-difluoromethylarginine, (E)-α-monofluoromethyldehydroarginine, spermidine, α-monofluoromethylarginine, α-ethynylagmatine, α-monofluoromethylagmatine, α-allenylagmatine, putrescine (competitive); located in periplasm (sensu Gram-negative Bacteria)
   enzyme: arginine decarboxylase [Campylobacter jejuni], encoded by speA (A5KI48); cofactors: pyridoxal 5'-phosphate
   enzyme: arginine decarboxylase [Homo sapiens], encoded by ADC (Q96A70)
   enzyme: arginine decarboxylase [Bacillus subtilis], encoded by speA; located in cytosol
   enzyme: arginine decarboxylase [Thermococcus kodakarensis], encoded by pdaD
2. H2O + agmatine => urea + putrescine (EC 3.5.3.11)
   enzyme: agmatinase [Bacillus subtilis], encoded by speB (BSU37490); cofactors: Mn2+
   enzyme: agmatinase [Homo sapiens], encoded by AGMAT (Q9BSE5); located in mitochondrion
   enzyme: agmatinase [Escherichia coli], encoded by speB (b2937); cofactors: Mn2+; inhibited by EDTA, EGTA, L-arginine (competitive), L-ornithine (noncompetitive); located in cytosol
3. putrescine + L-glutamate + ATP => H+ + γ-glutamyl-L-putrescine + ADP + phosphate (EC 6.3.1.11)
   enzyme: glutamate-putrescine ligase [Escherichia coli], encoded by puuA (b1297); cofactors: Mg2+; located in cytosol
4. γ-glutamyl-L-putrescine + H2O + oxygen => 4-(γ-L-glutamylamino)butanal + hydrogen peroxide + ammonium (EC 1.4.3.M3)
   enzyme: γ-glutamylputrescine oxidase [Escherichia coli], encoded by puuB (b1301); located in cytosol
5. 4-(γ-L-glutamylamino)butanal + NAD(P)+ + H2O => 4-(γ-L-glutamylamino)butanoate + NAD(P)H + 2 H+ (EC 1.2.1.99)
   enzyme: γ-glutamyl-γ-aminobutyraldehyde dehydrogenase [Escherichia coli], encoded by puuC (b1300); located in cytosol
6. 4-(γ-L-glutamylamino)butanoate + H2O => L-glutamate + 4-aminobutanoate (EC 3.5.1.94)
   enzyme: γ-glutamyl-γ-aminobutyrate hydrolase [Escherichia coli], encoded by puuD (b1298); located in cytosol
7. putrescine + 2-oxoglutarate <=> 4-aminobutanal + L-glutamate (EC 2.6.1.82)
   enzyme: putrescine aminotransferase [Escherichia coli], encoded by patA (b3073); cofactors: pyridoxal 5'-phosphate; located in cytosol
   follows step 2
8. 4-aminobutanal + NAD+ + H2O => 4-aminobutanoate + NADH + 2 H+ (EC 1.2.1.19)
   enzyme: 4-aminobutyraldehyde dehydrogenase [Pseudomonas aeruginosa], encoded by kauB (Q9HTP2)
   enzyme: γ-aminobutyraldehyde dehydrogenase [Escherichia coli], encoded by patD (b1444); located in cytosol
   enzyme: 4-aminobutyraldehyde dehydrogenase [Arabidopsis thaliana], encoded by ALDH10A9 (At3g48170); located in peroxisome
   enzyme: 4-trimethylaminobutyraldehyde dehydrogenase [Homo sapiens], encoded by ALDH9A1 (P49189)
   enzyme: aminobutyraldehyde dehydrogenase [Escherichia coli], encoded by puuC (b1300); located in cytosol
   enzyme: aminobutyraldehyde dehydrogenase, gene not recorded (protein aminobutyraldehyde dehydrogenase subunit)
9. 4-aminobutanoate + 2-oxoglutarate <=> succinate semialdehyde + L-glutamate (EC 2.6.1.19)
   enzyme: 4-aminobutyrate transaminase [Escherichia coli], encoded by gabT (b2662); cofactors: pyridoxal 5'-phosphate; inhibited by phenylhydrazine, carboxymethoxylamine, N-ethylmaleimide, Hg2+, 5,5'-dithio-bis-2-nitrobenzoate, gabaculine, hydroxylamine; located in cytosol
   enzyme: gamma-aminobutyrate transaminase [Saccharomyces cerevisiae], encoded by UGA1 (YGR019W); cofactors: pyridoxal 5'-phosphate
   enzyme: 4-aminobutyrate transaminase [Pseudomonas fluorescens], encoded by gabT (Q4KKA1)
   enzyme: 4-aminobutyrate aminotransferase [Escherichia coli], encoded by puuE (b1302); cofactors: pyridoxal 5'-phosphate; located in cytosol
   enzyme: 4-aminobutyrate aminotransferase [Ralstonia eutropha], encoded by gabT (Q0K2K2)
   enzyme: 4-aminobutyrate aminotransferase [Homo sapiens], encoded by ABAT (P80404); cofactors: pyridoxal 5'-phosphate; inhibited by vigabatrin; located in mitochondrial lumen
   follows step 6
10. succinate semialdehyde + H2O + NAD+ => succinate + NADH + 2 H+ (EC 1.2.1.24)
   enzyme: succinate semialdehyde dehydrogenase [Homo sapiens], encoded by ALDH5A1 (P51649); activated by glutarate semialdehyde (allosteric); inhibited by 3-hydroxybenzaldehyde, Cu2+, Zn2+, disulfiram, Cr3+, Cd2+, Hg2+, 4-hydroxybenzaldehyde; located in mitochondrion
   enzyme: succinate semialdehyde dehydrogenase (NAD+) [Escherichia coli], encoded by sad (b1525); located in cytosol
   enzyme: succinate semialdehyde dehydrogenase, gene not recorded (protein succinic semialdehyde dehydrogenase); inhibited by AMP (competitive), NADH (competitive), ATP (noncompetitive), ADP, pyridoxal 5'-phosphate, 4-hydroxybenzaldehyde
   enzyme: succinate semialdehyde dehydrogenase [Solanum lycopersicum], encoded by SSR1 (B1Q3F6)
   enzyme: succinate-semialdehyde dehydrogenase (NAD+) [Escherichia coli], encoded by puuC (b1300); located in cytosol
   enzyme: succinate semialdehyde dehydrogenase, gene not recorded (protein NAD-dependent succinate semialdehyde dehydrogenase)
   enzyme: succinate-semialdehyde dehydrogenase (NAD+) [Alicycliphilus denitrificans], encoded by nmpF (A0A222FYW4)
   enzyme: succinate semialdehyde dehydrogenase (NAD+) [Arabidopsis thaliana], encoded by SSADH1
11. succinate semialdehyde + NADP+ + H2O => succinate + NADPH + 2 H+ (EC 1.2.1.79)
   enzyme: succinate semialdehyde dehydrogenase [Cupriavidus necator], encoded by gabD (Q9RBF6)
   enzyme: succinate-semialdehyde dehydrogenase [Synechococcus sp. PCC 7002], encoded by SYNPCC7002_A2771 (B1XMM6)
   enzyme: succinate-semialdehyde dehydrogenase [Mycobacterium tuberculosis], encoded by gabD1 (Rv0234c); activated by Mg2+ (allosteric)
   enzyme: succinate-semialdehyde dehydrogenase (NADP+) [Arthrobacter nicotinovorans], encoded by sad (ORF39)
   enzyme: succinate semialdehyde dehydrogenase (NADP+) [Escherichia coli], encoded by gabD (b2661); inhibited by 3-methylbenzaldehyde (competitive); located in cytosol
   follows step 9

Genes (30): ADC, speA, SPE1, MADC3, adiA, MADC2, pdaD, speB, AGMAT, puuA, puuB, puuC, puuD, patA, kauB, patD, ALDH10A9, ALDH9A1, gabT, UGA1, puuE, ABAT, ALDH5A1, sad, SSR1, nmpF, SSADH1, gabD, SYNPCC7002_A2771, gabD1

Pathway name: superpathway of L-arginine, putrescine, and 4-aminobutanoate degradation

Identifier: ARGDEG-PWY
Synonyms: L-arginine utilization; ADC pathway
Pathway class: L-arginine Degradation
Part of: superpathway of L-arginine and L-ornithine degradation
Sub-pathways: putrescine degradation II; L-arginine degradation III (arginine decarboxylase/agmatinase pathway); superpathway of 4-aminobutanoate degradation; putrescine degradation I
Linked pathways: succinate -> TCA cycle I (prokaryotic)
Expected taxonomic range: Bacteria
Key reactions: glutamate-putrescine ligase
